Equation: L-homocarnosine + H2O = 4-aminobutanoate + L-histidine
Left side:
- L-homocarnosine [L-homocarnosine zwitterion]: CHEBI:143075; formula C10H16N4O3, charge 0; SMILES [NH3+]CCCC(=O)N[C@@H](Cc1c[nH]cn1)C(=O)[O-]
- H2O [water]: CHEBI:15377; formula H2O, charge 0; SMILES O
Right side:
- 4-aminobutanoate [γ-aminobutyric acid zwitterion]: CHEBI:59888; formula C4H9NO2, charge 0; SMILES [NH3+]CCCC(=O)[O-]
- L-histidine [L-histidine zwitterion]: CHEBI:57595; formula C6H9N3O2, charge 0; SMILES [NH3+][C@@H](Cc1c[nH]cn1)C(=O)[O-]
Reaction SMILES (left to right): [NH3+]CCCC(=O)N[C@@H](CC1=CNC=N1)C(=O)[O-].[H]O[H]>>[NH3+]CCCC(=O)[O-].[NH3+][C@@H](CC1=CNC=N1)C(=O)[O-]
Status: approved, chemically balanced.

Enzymes curated in Swiss-Prot (3 proteins, 3 organisms):
- Homo sapiens (Human): CNDP1 (Q96KN2; physiological direction left-to-right; experimental; PMID:12473676, PMID:24891507)
- Mus musculus (Mouse): Cndp1 (Q8BUG2; physiological direction left-to-right; experimental; PMID:24891507)
- Rattus norvegicus (Rat): Cndp1 (Q66HG3; physiological direction left-to-right; by similarity)

Literature: PMID:1903095, PMID:318374, PMID:7116644, PMID:12473676, PMID:27105448

Enzyme classification: EC 3.4.13.20, beta-Ala-His dipeptidase; EC 3.4.13.5, Xaa-methyl-His dipeptidase
Cross-references: MetaCyc RXN-19944; KEGG R01992
Rhea entry RHEA:59572.
